Carvotroline hydrochloride (USAN)
KEGG drug D02645

Properties
Formula: C18H18FN3. HCl
Exact mass: 331.1252
Mol weight: 331.81

Efficacy
Antipsychotic, Dopamine D2 receptor antagonist

Targets
DRD2

Class
Neuropsychiatric agent
DG01478  Dopamine antagonist
DG01474  Dopamine D2-receptor antagonist

Classification
Drug groups > Neuropsychiatric agent > DG01478  Dopamine antagonist > DG01474  Dopamine D2-receptor antagonist
Target-based classification of drugs > G Protein-coupled receptors > Rhodopsin family > Dopamine > DRD2

Cross-references
CAS: 136777-43-0
PubChem: 17396815
LigandBox: D02645
